ic_1306: Translation
Organism: Escherichia coli CFT073
1 reaction and 1 gene.

reaction | equation | compartment | EC | gene rule | PMID
Pseudouridylate synthase | 2 H+ + Alpha-D-Ribose 5-phosphate + Uracil => H2O + Pseudouridine 5 phosphate C9H11N2O9P | cytosol | - | C_RS14815 | -